MNXR155406: Carboxy-S-adenosyl-L-methionine synthase

Reaction: Carboxy-S-adenosyl-L-methionine + 3-phenylpyruvate + H2O = S-adenosyl-L-methionine + prephenate
Not balanced or not checked.

The same reaction in each source database:
- BiGG CXSAMS (Carboxy-S-adenosyl-L-methionine synthase): H2O H2O + Phenylpyruvate + Carboxy-S-adenosyl-L-methionine = S-Adenosyl-L-methionine + Prephenate
